DesC, Cytochrome P450 (MITE MITE0000266; uniprot A0A0N9HKQ7, genpept ALG03236.1)

Organism: Aspergillus desertorum (Emericella desertorum)
Cofactors: Heme, Fe

Reaction 1: biaryl bond formation. Regio- and stereoselective oxidative phenolic coupling of 7-demethylsiderin monomers forming the bicoumarin M-desertorin A
  COc1cc(=O)oc2cc(O)cc(C)c12 => COc1cc(=O)oc2cc(O)c(-c3c(O)cc(C)c4c(OC)cc(=O)oc34)c(C)c12 (intermolecular oxidative phenolic coupling reaction) [intermediate]
  reaction SMARTS: [#6:1]1(-[#6:15]):[#6:7]2:[#6:8](-[#8:13]-[#6:14]):[#6:9]:[#6:10](=[#8:12]):[#8:11]:[#6:6]:2:[#6:5]:[#6:3](-[#8:4]):[#6:2]:1>>[#6:1]1(-[#6:15]):[#6:7]2:[#6:8](-[#8:13]-[#6:14]):[#6:9]:[#6:10](=[#8:12]):[#8:11]:[#6:6]:2:[#6:5](-[#6:2]2:[#6:3](:[#6:5]:[#6:6]3:[#8:11]:[#6:10](=[#8:12]):[#6:9]:[#6:8](-[#8:13]-[#6:14]):[#6:7]:3:[#6:1]:2-[#6:15])-[#8:4]):[#6:3](-[#8:4]):[#6:2]:1
  evidence: Heterologous expression; doi:10.1021/jacs.5b06776

References: doi:10.1021/jacs.5b06776